Organism: Homo sapiens
Source: UniProt family, subfamily

Members (5):
1. CCNY, CCNYL1, CCNYL1B, CCNYL2, CCNYL3

Category: Cyclin Y